Ligand: Potassium
Organism: Mus musculus

Receptors in cell-cell communication lists:
Abcc8: listed by MEBOCOST; metabolite transporter; PMID 23226049, 24399968, 22050960, 24700710